Yttrium Y 90 epratuzumab (USAN)
KEGG drug D06348
Also called: LymphoCide (TN)

## Properties
* Type: Monoclonal antibody

## Efficacy
* Antineoplastic, Radioactive agent, Anti-CD22 antibody

## Targets
* CD22 (SIGLEC2)

## Pathways of the targets
* Cell adhesion molecule (CAM) interaction (hsa04514)
* Hematopoietic cell lineage (hsa04640)
* B cell receptor signaling pathway (hsa04662)

## Classification
* Target-based classification of drugs > Cell surface molecules and ligands > Cell adhesion molecules: Ig superfamiy > SIGLEC family > CD22 (SIGLEC2)

## Comment
* Radioimmunotherapy (RAIT) for non-Hodgkin's B-cell lymphoma

## Cross-references
* CAS: 501423-23-0
* PubChem: 47208005
